Organism: Pseudomonas aeruginosa PAO1
Location: Cytoplasmic Membrane
General function: oxidation-reduction process
Specific function: adenyl nucleotide binding, catalytic activity, oxidoreductase activity, acting on CH-OH group of donors, flavin adenine dinucleotide binding

Protein: conserved hypothetical protein (PA5362)